# sulfosugar degradation locus of Agrobacterium tumefaciens str. C58 (PUL0726)

Experimentally studied polysaccharide utilization locus (dbCAN-PUL).
Substrate: sulfosugar
Direction: degradation
Organism: Agrobacterium tumefaciens str. C58
Genome: NC_003063.2, 302505-312552
Loci: ATU_RS15135-ATU_RS15175 (Atu3277-Atu3285)
Evidence: reducing-sugar assay, NMR, clone and expression, liquid chromatography and mass spectrometry, mass spectrometry
PMID: 35074914
CAZyme families: GH31_13

Genes in order:

ATU_RS15135, 1-525 (-): flavin reductase family protein
ATU_RS15140, 525-1418 (-): transporter, TC 8.A.5.1.7
ATU_RS15145, 1418-2575 (-): LLM class flavin-dependent oxidoreductase
ATU_RS15150, 2677-3381 (+): transcription factor, GntR,DBD-SUPERFAMILY + 0043758
ATU_RS15155, 3716-4792 (+): transporter, TC 3.A.1.1.10
ATU_RS15160, 4844-6094 (+): transporter, TC 3.A.1.1.41
ATU_RS15165, 6269-7180 (+): transporter, TC 3.A.1.1.25
ATU_RS15170, 7185-8042 (+): transporter, TC 3.A.1.1.41
ATU_RS15175, 8054-10048 (+): CAZyme, GH31_13